Text mining of the figure suggests these Homo sapiens genes: STAR, CYP17A1, CYP19A1
Text mining of the figure suggests these Mus musculus genes: Star, Cyp17a1, Cyp19a1

Caption: A potential combination therapeutic approach, involving AIs and HDACI, at suboptimal doses for HR+ BC. AIs block the aromatase enzyme activity and inhibit estrogen/E2 production. HDACIs reduce E2 synthesis by downregulating the function of StAR, involving acetylation, along with cholesterol transport. The bottom panel illustrates the estrogen biosynthetic pathway. A combination therapy is expected to effectively suppress intra-tumoral E2 accumulation, reduce toxicity, and limit endocrine resistance, offering a promising new approach for alleviating hormone-dependent BC
Paper: Steroidogenic Acute Regulatory Protein in Breast Cancer: Mechanistic Insights into Pathogenesis and Therapeutics. Arpita Marick, et al. Int J Mol Sci. 2026 Apr;27(7). PMC13073001, F5
Pathway figure: Potential combination therapeutic approach, involving AIs and HDACI, at suboptimal doses for HR+ BC
